Tre-EIIBC (cpd16160) in ModelSEED biochemistry

Formed in:
- TRHL [outside] + Tre-EIIBC-phosphate [inside] <=> Trehalose 6-phosphate [inside] + Tre-EIIBC [inside] (rxn11188)
Consumed in:
- BglP-EIIA-phosphate + Tre-EIIBC <=> BglP-EIIA + Tre-EIIBC-phosphate (rxn11076)
- Tre-EIIBC + PtsG-EIIA-phosphate <=> Tre-EIIBC-phosphate + PtsG-EIIA (rxn11172)
- Tre-EIIBC + YpqE-EIIA-phosphate <=> Tre-EIIBC-phosphate + YpqE-EIIA (rxn11195)